Organism: Escherichia coli (strain K12)

Sub-pathway: isopentenyl diphosphate from 1-deoxy-D-xylulose 5-phosphate
Step 1 of 6: 1-deoxy-D-xylulose 5-phosphate reductoisomerase, gene dxr (b0173), UniProt P45568, EC 1.1.1.267
  1-deoxy-D-xylulose 5-phosphate + NADPH + H(+) => 2-C-methyl-D-erythritol 4-phosphate + NADP(+) [RHEA:13717] PMID:10631325, PMID:10787409, PMID:9707569
  Cofactors: Mg(2+), Mn(2+), Co(2+)
  Regulation: Inhibited by fosmidomycin.
  Function: Catalyzes the NADPH-dependent rearrangement and reduction of 1-deoxy-D-xylulose-5-phosphate (DXP) to 2-C-methyl-D-erythritol 4-phosphate (MEP).
  Evidence for the pathway: experimental (PMID:9707569)
Step 2 of 6: 2-C-methyl-D-erythritol 4-phosphate cytidylyltransferase, gene ispD (b2747), UniProt Q46893, EC 2.7.7.60
  2-C-methyl-D-erythritol 4-phosphate + CTP + H(+) = 4-CDP-2-C-methyl-D-erythritol + diphosphate [RHEA:13429]
  Cofactors: Mg(2+), Mn(2+), Co(2+)
  Function: Catalyzes the formation of 4-diphosphocytidyl-2-C-methyl-D-erythritol from CTP and 2-C-methyl-D-erythritol 4-phosphate (MEP).
Step 3 of 6: 4-diphosphocytidyl-2-C-methyl-D-erythritol kinase, gene ispE (b1208), UniProt P62615, EC 2.7.1.148
  4-CDP-2-C-methyl-D-erythritol + ATP => 4-CDP-2-C-methyl-D-erythritol 2-phosphate + ADP + H(+) [RHEA:18437] PMID:10570138, PMID:10655484
  Function: Catalyzes the phosphorylation of the position 2 hydroxy group of 4-diphosphocytidyl-2C-methyl-D-erythritol (PubMed:10570138, PubMed:10655484, Ref.6). Phosphorylates isopentenyl phosphate at low rates. Also acts on isopentenol, and, much less efficiently, dimethylallyl alcohol. Dimethylallyl monophosphate does not serve as a substrate (PubMed:10570138).
  Evidence for the pathway: curator inference (PMID:10570138)
Step 4 of 6: 2-C-methyl-D-erythritol 2,4-cyclodiphosphate synthase, gene ispF (b2746), UniProt P62617, EC 4.6.1.12
  4-CDP-2-C-methyl-D-erythritol 2-phosphate = 2-C-methyl-D-erythritol 2,4-cyclic diphosphate + CMP [RHEA:23864] PMID:10694574, PMID:22839733
  4-CDP-2-C-methyl-D-erythritol = 2-C-methyl-D-erythritol 3,4-cyclophosphate + CMP + H(+) [RHEA:68364] PMID:10694574
  Cofactors: a divalent metal cation
  Regulation: Activated by 2C-methyl-D-erythritol 4-phosphate (MEP).
  Evidence for the pathway: by sequence model
Step 5 of 6: 4-hydroxy-3-methylbut-2-en-1-yl diphosphate synthase (flavodoxin), gene ispG (b2515), UniProt P62620, EC 1.17.7.3
  (2E)-4-hydroxy-3-methylbut-2-enyl diphosphate + oxidized [flavodoxin] + H2O + 2 H(+) = 2-C-methyl-D-erythritol 2,4-cyclic diphosphate + reduced [flavodoxin] [RHEA:43604] PMID:12434382, PMID:12571359, PMID:16268586
  Cofactors: [4Fe-4S] cluster
  Function: Converts 2C-methyl-D-erythritol 2,4-cyclodiphosphate (ME-2,4cPP) into 1-hydroxy-2-methyl-2-(E)-butenyl 4-diphosphate, using flavodoxin as the reducing agent.
  Evidence for the pathway: experimental (PMID:11163766, PMID:11274098)
Step 6 of 6: 4-hydroxy-3-methylbut-2-enyl diphosphate reductase, gene ispH (b0029), UniProt P62623, EC 1.17.7.4
  isopentenyl diphosphate + 2 oxidized [2Fe-2S]-[ferredoxin] + H2O = (2E)-4-hydroxy-3-methylbut-2-enyl diphosphate + 2 reduced [2Fe-2S]-[ferredoxin] + 2 H(+) [RHEA:24488] PMID:12198182, PMID:12571359, PMID:12706830
  dimethylallyl diphosphate + 2 oxidized [2Fe-2S]-[ferredoxin] + H2O = (2E)-4-hydroxy-3-methylbut-2-enyl diphosphate + 2 reduced [2Fe-2S]-[ferredoxin] + 2 H(+) [RHEA:24825] PMID:12198182, PMID:12571359, PMID:12706830
  Cofactors: [4Fe-4S] cluster
  Regulation: Addition of Ca(2+), Mg(2+), Mn(2+), Ni(2+), Co(2+) or Fe(2+) decreases the catalytic activity (PubMed:15469281). Addition of Zn(2+) results in complete loss of activity (PubMed:15469281). Is potently inhibited by substrate analogs in which the hydroxy group in HMBPP is replaced by an amino or thiol group (PubMed:22012762).
  Function: Catalyzes the conversion of 1-hydroxy-2-methyl-2-(E)-butenyl 4-diphosphate (HMBPP) into a mixture of isopentenyl diphosphate (IPP) and dimethylallyl diphosphate (DMAPP). Acts in the terminal step of the DOXP/MEP pathway for isoprenoid precursor biosynthesis (PubMed:11418107, PubMed:11818558, PubMed:12706830, PubMed:19569147, PubMed:22137895). In vitro, can also hydrate acetylenes to aldehydes and ketones via anti-Markovnikov/Markovnikov addition (PubMed:22948824).
  Evidence for the pathway: experimental (PMID:11818558, PMID:11418107)

Pathway: isopentenyl diphosphate biosynthesis via DXP pathway (isoprenoid biosynthesis) in Escherichia coli (strain K12).
